cGAS and STING: At the intersection of DNA and RNA virus-sensing networks
cGAS and STING: At the intersection of DNA and RNA virus-sensing networks. Guoxin Ni, et al. PLoS Pathog. 2018 Aug;14(8):e1007148. PMC6095619, F1

Genomic DNA form DNA viruses or reverse transcription intermediates from retroviruses are recognized by cGAS, which catalyzes the production of cGAMP to bind and activate the ER-resident adaptor protein STING. STING then forms a complex with TBK1 and translocates from the ER to the perinuclear lysosomal compartments via an autophagy-like process. The STING–TBK1 complex subsequently activates transcription factors IRF3 and NF-κB to induce the production of type I IFNs and inflammatory cytokines to establish an antiviral state. Viruses have developed numerous strategies to antagonize the cGAS–STING pathway. Tegument protein ORF52 from gammaherpesviruses inhibits cGAS binding to viral DNA, while nonstructural protein NS2B of DENV promotes cGAS degradation. Similarly, DENV NS2B3 protease cleaves STING and leads to its degradation. HBV polymerase and papain-like proteases of human coronaviruses prevent or remove the K63-linked Ub of STING. KSHV vIRF1 blocks the TBK1-mediated phosphorylation of STING, while HSV-1 ICP27 prevents the phosphorylation of IRF3 by TBK1. HPV18 E7 protein and hAd5 E1A protein bind to STING and inhibit its activation. cGAMP, cyclic GMP-AMP; cGAS, cyclic GMP-AMP synthase; DENV, Dengue virus; ER, endoplasmic reticulum; HBV, Hepatitis B virus; hAd5, human adenovirus 5; HSV-1, herpes simplex virus 1; HPV18, human papillomavirus 18; ICP27, infected cell protein 27; IFN, interferon; IRF3, interferon regulatory factor 3; KSHV, Kaposi's sarcoma-associated herpesvirus; NF-κB, nuclear factor-κB; NS2B, nonstructural protein 2B; ORF52, open reading frame 52; P, phosphorylation; RLRs, RIG-I-like receptors; STING, stimulator of interferon genes; TBK1, TANK binding kinase 1; Ub, ubiquitination; vIRF1, viral interferon regulatory factor 1.

Automatic matches of the figure's words to Homo sapiens gene names (unchecked): CGAS, TBK1, IRF3
